MNXR158693: Enoyl Coenzyme A Hydratase

Reaction: 10 NADH (MNXM10) + 11 acetyl-CoA (MNXM1104266) + 6 FADH2 (MNXM1105762) + 22 H(+) (MNXM1) = (7Z,10Z,13Z,16Z)-docosatetraenoyl-CoA (MNXM1104760) + 6 FAD (MNXM1364149) + 10 CoA (MNXM727276) + 10 NAD(+) (MNXM8) + 10 H2O (WATER)
Mass and charge balanced.

The same reaction in each source database:
- BiGG HMR_3421 (Enoyl Coenzyme A Hydratase): 11 Acetyl-CoA + 6 Flavin adenine dinucleotide reduced + 10 H+ + 10 Nicotinamide adenine dinucleotide - reduced = 10 Coenzyme A + 6 Flavin adenine dinucleotide oxidized + 10 H2O H2O + 10 Nicotinamide adenine dinucleotide + Adrenyl coenzyme A
